Curated lipid reactions of one Homo sapiens enzyme (SwissLipids):

- 1 3'-phosphoadenosine-5'-phosphosulfate + 1 (24S)-24-hydroxycholesterol => 1 adenosine 3',5'-bisphosphate + 1 H+ + 1 (24S)-hydroxycholesterol 3-sulfate [RHEA:52349]
- 1 17beta-estradiol + 1 3'-phosphoadenosine-5'-phosphosulfate => 1 H+ + 1 adenosine 3',5'-bisphosphate + 1 17beta-estradiol 3-sulfate [RHEA:52373]
- 1 3'-phosphoadenosine-5'-phosphosulfate + 1 estrone => 1 H+ + 1 adenosine 3',5'-bisphosphate + 1 estrone 3-sulfate [RHEA:15974]

The entry described above is SULT1E1 (Sulfotransferase 1E1, P49888), Homo sapiens.